Carbohydrate degradation in Clostridium botulinum (strain Okra / Type B1)

Class: Carbohydrate degradation

Member: 5-deoxyribose 1-phosphate isomerase, gene drdI (CLD_3299), UniProt B1IJF0, EC 5.3.1.-
  5-deoxy-alpha-D-ribose 1-phosphate => 5-deoxy-D-ribulose 1-phosphate [RHEA:61296]
  Function: Catalyzes the isomerization of 5-deoxy-alpha-D-ribose 1-phosphate to 5-deoxy-D-ribulose 1-phosphate, as part of a 5-deoxyribose salvage pathway that recycles this toxic radical SAM enzyme by-product to mainstream metabolites.
  Evidence for the pathway: by sequence model
